# IAV NS1 to RIG-I-like receptor signaling pathway
KEGG network element N00730, Homo sapiens
Type: Pathogen

[Definition]
NS1 -| NFKB

[Steps]
1. NS1 inhibits NFKB (NFKB1+RELA).

[Perturbants]
K19396 (NS1)  NS1; Influenza A virus non-structural protein 1

[Genes]
NFKB1; nuclear factor kappa B subunit 1 (GeneID 4790)
RELA; RELA proto-oncogene, NF-kB subunit (GeneID 5970)

[Network maps]
RLR signaling (nt06519)
Influenza A virus (IAV) (nt06170)

[Pathways]
Influenza A (hsa05164)

[Diseases]
Influenza (H00398)

[References]
van de Sandt CE et al. Evasion of influenza A viruses from innate and adaptive immune responses. Viruses 4:1438-76 (2012) PMID:23170167
Wang X et al. Influenza A virus NS1 protein prevents activation of NF-kappaB and induction of alpha/beta interferon. J Virol 74:11566-73 (2000) PMID:11090154
Ruckle A et al. The NS1 protein of influenza A virus blocks RIG-I-mediated activation of the noncanonical NF-kappaB pathway and p52/RelB-dependent gene expression in lung epithelial cells. J Virol 86:10211-7 (2012) PMID:22787206
